Pathway: tRNA modification
Organism: Alkalilimnicola ehrlichii (strain ATCC BAA-1101 / DSM 17681 / MLHE-1)

Class: tRNA modification

Member: tRNA-cytidine(32) 2-sulfurtransferase, gene ttcA (Mlg_0942), UniProt Q0AA41, EC 2.8.1.-
  cytidine(32) in tRNA + S-sulfanyl-L-cysteinyl-[cysteine desulfurase] + AH2 + ATP => 2-thiocytidine(32) in tRNA + L-cysteinyl-[cysteine desulfurase] + A + AMP + diphosphate + H(+) [RHEA:57048]
  Cofactors: Mg(2+), [4Fe-4S] cluster
  Location: Cytoplasm
  Function: Catalyzes the ATP-dependent 2-thiolation of cytidine in position 32 of tRNA, to form 2-thiocytidine (s(2)C32). The sulfur atoms are provided by the cysteine/cysteine desulfurase (IscS) system.
  Evidence for the pathway: by sequence model
